MNXR159905: Long O-antigen consisting of 25 repeat units group O:35 to lipopolysaccharide ligase

Reaction: Periplasmic lipopolysaccharide group O:35 with a long O antigen polysaccharide + undecaprenyl diphosphate = Periplasmic O antigen group O:35 polysaccharide with a long chain length (25 repeat units) + Core oligosaccharide lipid A
Not balanced or not checked.
Compounds:
- Periplasmic lipopolysaccharide group O:35 with a long O antigen polysaccharide (MNXM1092114; biggM:LPS35__L)
- undecaprenyl diphosphate (MNXM1364680; chebi:53042), C55H92O7P2, charge 0, SMILES CC(C)=CCCC(C)=CCCC(C)=CCCC(C)=CCCC(C)=CCCC(C)=CCCC(C)=CCCC(C)=CCCC(C)=CCCC(C)=CCCC(C)=CCOP(=O)(O)OP(=O)(O)O
- Periplasmic O antigen group O:35 polysaccharide with a long chain length (25 repeat units) (MNXM1092322; biggM:OA35__L)
- Core oligosaccharide lipid A (MNXM47647; biggM:colipa), C176H307N2O100P4, charge -7, SMILES CCCCCCCCCCCCCC(=O)OC(CCCCCCCCCCC)CC(=O)OC1C(NC(=O)CC(CCCCCCCCCCC)OC(=O)CCCCCCCCCCC)C(OCC2OC(OP(=O)([O-])O)C(NC(=O)CC(O)CCCCCCCCCCC)C(OC(=O)CC(O)CCCCCCCCCCC)C2O)OC(COC2(C(=O)[O-])CC(OC3(C(=O)[O-])CC(OC4(C(=O)[O-])CC(O)C(O)C(C(O)CO)O4)C(OC4OC(C)C(O)C(O)C4O)C(C(O)CO)O3)C(OC3OC(C(O)CO)C(OP(=O)([O-])O)C(OC4OC(C(O)COC5OC(C(O)CO)C(O)C(O)C5O)C(OP(=O)([O-])O)C(OC5OC(COC6OC(CO)C(O)C(O)C6O)C(O)C(OC6OC(CO)C(O)C(O)C6OC6OC(COC7OC(C(O)CO)C(O)C(O)C7O)C(O)C(O)C6O)C5O)C4O)C3O)C(C(O)CO)O2)C1OP(=O)([O-])O

The same reaction in each source database:
- BiGG OA35LL (Long O-antigen consisting of 25 repeat units group O:35 to lipopolysaccharide ligase): H+ + Undecaprenyl diphosphate + Periplasmic lipopolysaccharide group O:35 with a long O antigen polysaccharide = Core oligosaccharide lipid A + Periplasmic O antigen group O:35 polysaccharide with a long chain length (25 repeat units)
